Pathway: gluconeogenesis
Organism: Staphylococcus aureus (strain USA300)

Class: Carbohydrate biosynthesis

Member: Fructose-1,6-bisphosphatase class 3, gene fbp (SAUSA300_2455), UniProt Q2FDY9, EC 3.1.3.11
  beta-D-fructose 1,6-bisphosphate + H2O = beta-D-fructose 6-phosphate + phosphate [RHEA:11064]
  Cofactors: Mn(2+)
  Evidence for the pathway: by sequence model
Member: Phosphoenolpyruvate carboxykinase (ATP), gene pckA (SAUSA300_1731), UniProt Q2FFV5, EC 4.1.1.49
  oxaloacetate + ATP = phosphoenolpyruvate + ADP + CO2 [RHEA:18617]
  Cofactors: Mn(2+)
  Location: Cytoplasm
  Evidence for the pathway: by sequence model
Member: Glucose-6-phosphate isomerase, gene pgi (SAUSA300_0865), UniProt Q2FIB3, EC 5.3.1.9
  alpha-D-glucose 6-phosphate = beta-D-fructose 6-phosphate [RHEA:11816]
  Location: Cytoplasm
  Evidence for the pathway: by sequence model
Member: Triosephosphate isomerase, gene tpiA (SAUSA300_0758), UniProt Q2FIL9, EC 5.3.1.1
  D-glyceraldehyde 3-phosphate = dihydroxyacetone phosphate [RHEA:18585]
  Location: Cytoplasm
  Function: Involved in the gluconeogenesis. Catalyzes stereospecifically the conversion of dihydroxyacetone phosphate (DHAP) to D-glyceraldehyde-3-phosphate (G3P).
  Evidence for the pathway: by sequence model
